HTLV-1 Tax to p21-cell cycle G2/M
KEGG network element N00500, Homo sapiens
Type: Pathogen

## Definition
TAX -| CHEK1

## Steps
1. TAX (tax) inhibits CHEK1.

## Perturbants
- K21857 (TAX)  tax; HTLV protein Tax-1

## Genes
- CHEK1; checkpoint kinase 1 (GeneID 1111)

## Network maps
- Cell cycle (cancer) (nt06230)
- Human T-cell leukemia virus 1 (HTLV-1) (nt06160)

## Pathways
- Human T-cell leukemia virus 1 infection (hsa05166)

## Diseases
- Adult T-cell leukemia (H00009)

## References
- Park HU et al. Human T-cell leukemia virus type 1 Tax interacts with Chk1 and attenuates DNA-damage induced G2 arrest mediated by Chk1. Oncogene 23:4966-74 (2004) doi:10.1038/sj.onc.1207644
- Boxus M et al. The HTLV-1 Tax interactome. Retrovirology 5:76 (2008) doi:10.1186/1742-4690-5-76
- Grassmann R et al. Molecular mechanisms of cellular transformation by HTLV-1 Tax. Oncogene 24:5976-85 (2005) doi:10.1038/sj.onc.1208978
- White MK et al. Viruses and human cancers: a long road of discovery of molecular paradigms. Clin Microbiol Rev 27:463-81 (2014) doi:10.1128/CMR.00124-13
